Reaction: Formate + Coenzyme F450 <-> CO2 + Reduced coenzyme F450 (SABIO-RK)

Methanobacterium formicicum: formate dehydrogenase (EC 1.17.1.9).
  Coenzyme F450 + Formate => Reduced coenzyme F450 + CO2; pH 7.5; concentration(Coenzyme F450) 1e-05 to 5.1e-05 M, Vmax 0.000175 katal g^-1, concentration(unknown compound) 0.003 mg/ml, Km(Coenzyme F450) 1.3e-05 M, concentration(Formate) 0.013 M